MNXR117146: RXN-11775.c

Reaction: diphosphate (MNXM11) + 13-epi manoyl oxide (MNXM14001) = 8-hydroxycopalyl diphosphate (MNXM4530)
Mass and charge balanced.
Compounds:
- diphosphate (MNXM11; chebi:33019), HO7P2, charge -3, SMILES [H]OP(=O)([O-])OP(=O)([O-])[O-]
- 13-epi manoyl oxide (MNXM14001; metacycM:CPD-12751), C20H34O, charge 0, SMILES C=C[C@]1(C)CCC2[C@@]3(C)CCCC(C)(C)C3CC[C@@]2(C)O1
- 8-hydroxycopalyl diphosphate (MNXM4530; chebi:64283), C20H35O8P2, charge -3, SMILES C/C(=C\COP(=O)([O-])OP(=O)([O-])[O-])CC[C@@H]1[C@@]2(C)CCCC(C)(C)[C@@H]2CC[C@@]1(C)O

The same reaction in each source database:
- MetaCyc RXN-11775: (13E)-8alpha-hydroxylabd-13-en-15-yl diphosphate => 13-epi manoyl oxide + diphosphate
- ModelSEED rxn22129 (RXN-11775.c): (13E)-8alpha-hydroxylabda-13-en-15-yl diphosphate = PPi + H+ + 13-epi manoyl oxide
